Left side:
- estrone 3-O-(beta-D-glucuronate) [estrone 3-O-(β-D-glucuronide)(1−)] (inside): CHEBI:136634; formula C24H29O8, charge -1; SMILES C[C@]12CC[C@@H]3c4ccc(O[C@@H]5O[C@H](C(=O)[O-])[C@@H](O)[C@H](O)[C@H]5O)cc4CC[C@H]3[C@@H]1CCC2=O
- ATP [ATP(4−)]: CHEBI:30616; formula C10H12N5O13P3, charge -4; SMILES Nc1ncnc2c1ncn2[C@@H]1O[C@H](COP(=O)([O-])OP(=O)([O-])OP(=O)([O-])[O-])[C@@H](O)[C@H]1O
- H2O [water]: CHEBI:15377; formula H2O, charge 0; SMILES O
Right side:
- estrone 3-O-(beta-D-glucuronate) [estrone 3-O-(β-D-glucuronide)(1−)] (outside): CHEBI:136634; formula C24H29O8, charge -1; SMILES C[C@]12CC[C@@H]3c4ccc(O[C@@H]5O[C@H](C(=O)[O-])[C@@H](O)[C@H](O)[C@H]5O)cc4CC[C@H]3[C@@H]1CCC2=O
- ADP [ADP(3−)]: CHEBI:456216; formula C10H12N5O10P2, charge -3; SMILES Nc1ncnc2c1ncn2[C@@H]1O[C@H](COP(=O)([O-])OP(=O)([O-])[O-])[C@@H](O)[C@H]1O
- phosphate [hydrogenphosphate]: CHEBI:43474; formula HO4P, charge -2; SMILES O=P([O-])([O-])O
- H(+) [hydron]: CHEBI:15378; formula H, charge 1; SMILES [H+]
Reaction SMILES (left to right): [H][C@@]12CCC3=C(C=CC(O[C@@H]4O[C@H](C(=O)[O-])[C@@H](O)[C@H](O)[C@H]4O)=C3)[C@@]1([H])CC[C@]1(C)C(=O)CC[C@@]21[H].NC1=NC=NC2=C1N=CN2[C@@H]1O[C@H](COP(=O)([O-])OP(=O)([O-])OP(=O)([O-])[O-])[C@@H](O)[C@H]1O.[H]O[H]>>[H][C@@]12CCC3=C(C=CC(O[C@@H]4O[C@H](C(=O)[O-])[C@@H](O)[C@H](O)[C@H]4O)=C3)[C@@]1([H])CC[C@]1(C)C(=O)CC[C@@]21[H].NC1=NC=NC2=C1N=CN2[C@@H]1O[C@H](COP(=O)([O-])OP(=O)([O-])[O-])[C@@H](O)[C@H]1O.O=P([O-])([O-])O.[H+]
Status: approved, transport across a membrane, chemically balanced.

Enzymes curated in Swiss-Prot (13 proteins, 7 organisms):
- Homo sapiens (Human): ABCC3, ATP-binding cassette sub-family C member 3 (O15438; physiological direction left-to-right; experimental; PMID:29175180); ABCC2, ATP-binding cassette sub-family C member 2 (Q92887; physiological direction left-to-right; experimental; PMID:29175180); ABCG2, Broad substrate specificity ATP-binding cassette transporter ABCG2 (Q9UNQ0; physiological direction left-to-right; experimental; PMID:29175180)
- Bos taurus (Bovine): ABCG2, Broad substrate specificity ATP-binding cassette transporter ABCG2 (Q4GZT4; physiological direction left-to-right; by similarity)
- Macaca mulatta (Rhesus macaque): ABCG2, Broad substrate specificity ATP-binding cassette transporter ABCG2 (Q5MB13; physiological direction left-to-right; by similarity)
- Mus musculus (Mouse): Abcc3, ATP-binding cassette sub-family C member 3 (B2RX12; physiological direction left-to-right; by similarity); Abcg2, Broad substrate specificity ATP-binding cassette transporter ABCG2 (Q7TMS5; physiological direction left-to-right; by similarity); Abcc2, ATP-binding cassette sub-family C member 2 (Q8VI47; physiological direction left-to-right; by similarity)
- Oryctolagus cuniculus (Rabbit): ABCC2, ATP-binding cassette sub-family C member 2 (Q28689; physiological direction left-to-right; by similarity)
- Rattus norvegicus (Rat): Abcc3, ATP-binding cassette sub-family C member 3 (O88563; physiological direction left-to-right; by similarity); Abcc2, ATP-binding cassette sub-family C member 2 (Q63120; physiological direction left-to-right; by similarity); Abcg2, Broad substrate specificity ATP-binding cassette transporter ABCG2 (Q80W57; physiological direction left-to-right; by similarity)
- Sus scrofa (Pig): ABCG2, Broad substrate specificity ATP-binding cassette transporter ABCG2 (Q8MIB3; physiological direction left-to-right; by similarity)

Literature: PMID:29175180

These participants make up RHEA:86851: estrone 3-O-(beta-D-glucuronate)(in) + ATP + H2O = estrone 3-O-(beta-D-glucuronate)(out) + ADP + phosphate + H(+)
Specific form of: a beta-D-glucuronoside(in) + ATP + H2O = a beta-D-glucuronoside(out) + ADP + phosphate + H(+) (RHEA:86935)
